L-leucine biosynthesis in Gillisella ampelina (strain ATCC BAA-846 / DSM 112012 / S4) (Agrobacterium vitis)

Class: Amino-acid biosynthesis

Sub-pathway: L-leucine from 3-methyl-2-oxobutanoate
Step 2 of 4: 3-isopropylmalate dehydratase large subunit, gene leuC (Avi_4223), UniProt B9JUD6, EC 4.2.1.33
  (2R,3S)-3-isopropylmalate = (2S)-2-isopropylmalate [RHEA:32287]
  Cofactors: [4Fe-4S] cluster
  Function: Catalyzes the isomerization between 2-isopropylmalate and 3-isopropylmalate, via the formation of 2-isopropylmaleate.
  Evidence for the pathway: by sequence model
Step 2 of 4: 3-isopropylmalate dehydratase small subunit, gene leuD (Avi_4358), UniProt B9JV26, EC 4.2.1.33
  (2R,3S)-3-isopropylmalate = (2S)-2-isopropylmalate [RHEA:32287]
  Function: Catalyzes the isomerization between 2-isopropylmalate and 3-isopropylmalate, via the formation of 2-isopropylmaleate.
  Evidence for the pathway: by sequence model
